Organism: Homo sapiens

Regulation collected from pathway and interaction resources:
- AR (Androgen receptor) regulates transcription of [this gene product] [HTRIdb; PMID 20610535]
- Binding partners, no direction known: PLCG1 [DOMINO, InnateDB, SPIKE; PMID 17474147]; SRC [DOMINO, SPIKE; PMID 17474147]; [this gene product] [HINT, IntAct, Lit-BM-17; PMID 26879157, 38490181]

Intercellular roles and location: cell surface, ecm, extracellular, intracellular, plasma membrane, plasma membrane transmembrane, receptor, secreted, transmembrane, transmembrane predicted

Target: ZP2
Identifier: Q05996
Protein name: Zona pellucida sperm-binding protein 2